Causal activity model. Organism: Xenopus laevis.

1. activity of dsp.L [morpholino experiment, site-directed mutagenesis phenotypic: PMID 30935896]
   is causally upstream of or within epidermis morphogenesis [morpholino experiment, site-directed mutagenesis phenotypic: PMID 30935896]

Gene products: dsp.L

Model: XB-ART-55821: [Desmoplakin is required for epidermal integrity and morphogenesis in the Xenopus laevis embryo.] PMID:30935896.